Quantitative Modeling of the Alternative Pathway of the Complement System
Quantitative Modeling of the Alternative Pathway of the Complement System. Nehemiah Zewde, et al. PLoS One. 2016;11(3):e0152337. PMC4816337, F1

Fluid state activation of the alternative pathway leads to C3b that can indiscriminately bind to host or pathogen surface. On the right (pathogen), complement activity propagates without the disruption of regulatory proteins. On the left (host), plasma proteins in conjunction with surface-bound regulators actively inhibit complement propagation by disrupting complement interaction at different points of the alternative pathway. Abbreviations: C3, complement component 3; C3(H2O), thioester-hydrolyzed form of C3; C3(H2O)Bb, initial C3 convertase of AP; C3a, anaphylatoxin fragment from C3; C3b, activated fragment from C3; iC3b, inactivated C3b; nfC3b, nascent fluid phase C3b; nhC3b, nascent host C3b; npC3b, nascent pathogen C3b; fC3b, fluid phase C3b; fC3bBb, fluid phase C3 convertase, C3bBb, C3 convertase; C3bBbP, C3 convertase with properdin; C3bBbP*, C3 convertase with properdin* released from neutrophils; C5, complement component 5; C5a anaphylatoxin fragment from C5; C5b, activated fragment from C5; C3bBbC3b, C5 convertase; FB, Factor B; FD, Factor D; FI, Factor I; CR1, Complement Receptor 1; DAF, Decay Accelerating Factor; Vn, vitronectin; Cn, clusterin; CD59, Protectin. Lines and colors: solid lines with an arrow tip denote activation and dashed lines with a straight tip denote inhibition. Red line color denotes inhibition. The rest of line colors denote clusters of reactions involving different C3b molecules, i.e. nhC3b (orange), nfC3b (light blue), npC3b (purple), fC3b (dark blue).

Candidate Homo sapiens genes, from OCR of the figure and alias matching: FH, CR1, C3, C5, C6, C7, CD59
